Pathway: L-methionine biosynthesis via salvage pathway
Organism: Hamiltonella defensa subsp. Acyrthosiphon pisum (strain 5AT)

Class: Amino-acid biosynthesis

Sub-pathway: S-methyl-5-thio-alpha-D-ribose 1-phosphate from S-methyl-5'-thioadenosine (hydrolase route)
Step 1 of 2: 5'-methylthioadenosine/S-adenosylhomocysteine nucleosidase, gene mtnN (HDEF_1490), UniProt C4K6C1, EC 3.2.2.9
  S-adenosyl-L-homocysteine + H2O = S-(5-deoxy-D-ribos-5-yl)-L-homocysteine + adenine [RHEA:17805]
  S-methyl-5'-thioadenosine + H2O = 5-(methylsulfanyl)-D-ribose + adenine [RHEA:13617]
  5'-deoxyadenosine + H2O => 5-deoxy-D-ribose + adenine [RHEA:29859]
  Evidence for the pathway: by sequence model
